Plant Oils
Mus musculus, Comparative Toxicogenomics Database, MeSH D010938

Interactions in context:
- Plant Oils inhibits the reaction [Alloxan results in decreased activity of CAT protein] (PMID 28419827)
- Plant Oils inhibits the reaction [emamectin benzoate results in decreased activity of CAT protein] (PMID 29268245)
- Plant Oils inhibits the reaction [Neomycin results in decreased expression of CTH mRNA] (PMID 30626089)
- Plant Oils inhibits the reaction [emamectin benzoate results in increased expression of CYP2E1 mRNA] (PMID 29268245)
- Plant Oils inhibits the reaction [Dietary Fats results in increased expression of FAS mRNA] (PMID 30597221)
- Plant Oils inhibits the reaction [Neomycin results in increased expression of FOXO1 mRNA] (PMID 30626089)
- Plant Oils inhibits the reaction [Neomycin results in increased expression of GADD45G mRNA] (PMID 30626089)
- Plant Oils inhibits the reaction [Dietary Fats results in increased expression of IL1B mRNA] (PMID 30597221)
- Plant Oils inhibits the reaction [Lipopolysaccharides results in increased expression of IL1B mRNA] (PMID 28906110)
- Plant Oils inhibits the reaction [Lipopolysaccharides results in increased expression of IL1B protein] (PMID 28906110)
- Plant Oils inhibits the reaction [Dietary Fats results in increased expression of IL6 mRNA] (PMID 30597221)
- Plant Oils inhibits the reaction [Lipopolysaccharides results in increased expression of IL6 mRNA] (PMID 28906110)
- Plant Oils inhibits the reaction [Lipopolysaccharides results in increased expression of IL6 protein] (PMID 28906110)
- Plant Oils inhibits the reaction [Lipopolysaccharides results in increased secretion of IL6 protein] (PMID 31152059)
- Plant Oils inhibits the reaction [Alloxan results in decreased expression of INS1 protein] (PMID 28419827)
- Plant Oils inhibits the reaction [Dietary Fats results in increased expression of INS1 protein] (PMID 30597221)
- Plant Oils inhibits the reaction [Lipopolysaccharides results in increased phosphorylation of MAPK8 protein] (PMID 28906110)
- Plant Oils inhibits the reaction [Lipopolysaccharides results in increased phosphorylation of MAPK9 protein] (PMID 28906110)
- Plant Oils inhibits the reaction [emamectin benzoate results in increased expression of MGST1 mRNA] (PMID 29268245)
- Plant Oils inhibits the reaction [Neomycin results in decreased expression of MTHFD2 mRNA] (PMID 30626089)
- Plant Oils inhibits the reaction [Lipopolysaccharides results in increased degradation of NFKBIA protein] (PMID 28906110)
- Plant Oils promotes the reaction [Lipopolysaccharides results in increased phosphorylation of NFKBIA protein] (PMID 28906110)
- Plant Oils inhibits the reaction [Dietary Fats results in increased expression of NOS2 mRNA] (PMID 30597221)
- Plant Oils inhibits the reaction [Lipopolysaccharides results in increased expression of NOS2 mRNA] (PMID 28906110)
- Plant Oils inhibits the reaction [Dietary Fats results in decreased expression of PPARA mRNA] (PMID 30597221)
- Plant Oils inhibits the reaction [Dietary Fats results in decreased expression of PPARG mRNA] (PMID 30597221)
- Plant Oils inhibits the reaction [Dietary Fats results in decreased expression of PPARGC1A mRNA] (PMID 30597221)
- Plant Oils inhibits the reaction [Dietary Fats results in decreased expression of PRDM16 mRNA] (PMID 30597221)
- Plant Oils inhibits the reaction [Neomycin results in decreased expression of PSAT1 mRNA] (PMID 30626089)
- Plant Oils inhibits the reaction [Neomycin results in decreased expression of PSPH mRNA] (PMID 30626089)
- Plant Oils inhibits the reaction [Dietary Fats results in increased expression of PTGS2 mRNA] (PMID 30597221)
- Plant Oils inhibits the reaction [Lipopolysaccharides results in increased expression of PTGS2 mRNA] (PMID 28906110)
- Plant Oils inhibits the reaction [Lipopolysaccharides results in increased expression of PTGS2 protein] (PMID 28906110)
- Plant Oils inhibits the reaction [Lipopolysaccharides results in increased phosphorylation of RELA protein] (PMID 28906110)
- Plant Oils inhibits the reaction [Neomycin results in increased expression of TGFB2 mRNA] (PMID 30626089)
- Plant Oils inhibits the reaction [Dietary Fats results in increased expression of TNF mRNA] (PMID 30597221)
- Plant Oils inhibits the reaction [Lipopolysaccharides results in increased expression of TNF mRNA] (PMID 28906110)
- Plant Oils inhibits the reaction [Lipopolysaccharides results in increased expression of TNF protein] (PMID 28906110)
- Plant Oils inhibits the reaction [Dietary Fats results in decreased expression of UCP1 mRNA] (PMID 30597221)

Effects on cell and tissue processes:
- Plant Oils inhibits the reaction [Dietary Fats affects adipose tissue development], in Groin (PMID 30597221)
- Plant Oils inhibits the reaction [Alloxan results in increased cell death], in Pancreas (PMID 28419827)
- Plant Oils inhibits the reaction [emamectin benzoate results in increased cellular response to DNA damage stimulus], in Liver (PMID 29268245)
- Plant Oils inhibits the reaction [emamectin benzoate results in increased cellular response to DNA damage stimulus], in Kidney (PMID 29268245)
- Plant Oils inhibits the reaction [Dietary Fats results in increased cholesterol biosynthetic process], in Blood (PMID 30597221)
- Plant Oils inhibits the reaction [Dietary Fats affects glucose homeostasis], in Blood (PMID 30597221)
- Plant Oils inhibits the reaction [emamectin benzoate results in decreased glutathione biosynthetic process], in Liver (PMID 29268245)
- Plant Oils inhibits the reaction [emamectin benzoate results in decreased glutathione biosynthetic process], in Kidney (PMID 29268245)
- Plant Oils inhibits the reaction [Dietary Fats results in decreased host-mediated regulation of intestinal microbiota composition], in Intestines (PMID 30597221)
- Plant Oils inhibits the reaction [Alloxan results in increased lipid catabolic process], in Pancreas (PMID 28419827)
- Plant Oils inhibits the reaction [emamectin benzoate results in increased lipid catabolic process], in Liver (PMID 29268245)
- Plant Oils inhibits the reaction [emamectin benzoate results in increased lipid catabolic process], in Kidney (PMID 29268245)
- Plant Oils inhibits the reaction [emamectin benzoate results in increased lipid catabolic process], in Brain (PMID 29268245)
- Plant Oils inhibits the reaction [emamectin benzoate results in increased mononuclear cell migration], in Liver (PMID 29268245)
- Plant Oils inhibits the reaction [emamectin benzoate results in increased mononuclear cell migration], in Kidney (PMID 29268245)
- Plant Oils inhibits the reaction [emamectin benzoate results in increased mononuclear cell migration], in Cerebellum, Meninges (PMID 29268245)
- Plant Oils inhibits the reaction [emamectin benzoate results in increased necrotic cell death], in Liver (PMID 29268245)
- Plant Oils results in increased negative regulation of cell death, in Hair Cells, Auditory (PMID 30626089)
- Plant Oils results in increased negative regulation of cell population proliferation, in 3T3-L1 Cells (PMID 28906110)
- Plant Oils inhibits the reaction [Lipopolysaccharides results in increased negative regulation of p38MAPK cascade], in RAW 264.7 Cells (PMID 28906110)
- Plant Oils inhibits the reaction [Neomycin results in increased positive regulation of cell death], in Organ of Corti, Hair Cells, Auditory, Cell Line (PMID 30626089)
- Plant Oils inhibits the reaction [Lipopolysaccharides results in increased positive regulation of I-kappaB kinase/NF-kappaB signaling], in RAW 264.7 Cells (PMID 28906110)
- Plant Oils inhibits the reaction [Lipopolysaccharides results in increased positive regulation of nitric oxide biosynthetic process], in RAW 264.7 Cells (PMID 28906110)
- Plant Oils inhibits the reaction [Lipopolysaccharides results in increased positive regulation of protein import into nucleus], in RAW 264.7 Cells (PMID 28906110)
- Plant Oils inhibits the reaction [[Lipopolysaccharides results in increased positive regulation of protein import into nucleus] which affects the localization of RELA protein], in RAW 264.7 Cells (PMID 28906110)
- Plant Oils inhibits the reaction [Dietary Fats affects regulation of cell size], in Groin, Adipose Tissue, White (PMID 30597221)
- Plant Oils results in increased response to auditory stimulus, in Brain Stem (PMID 30626089)
- Plant Oils inhibits the reaction [Alloxan results in decreased superoxide dismutase activity], in Pancreas (PMID 28419827)
- Plant Oils inhibits the reaction [emamectin benzoate results in decreased superoxide dismutase activity], in Liver (PMID 29268245)
- Plant Oils inhibits the reaction [emamectin benzoate results in decreased superoxide dismutase activity], in Brain (PMID 29268245)
- Plant Oils inhibits the reaction [Dietary Fats affects tissue homeostasis], in Groin, Adipose Tissue (PMID 30597221)
- Plant Oils inhibits the reaction [Dietary Fats results in increased triglyceride biosynthetic process], in Blood (PMID 30597221)
